Caption: Schematic map of the potential signaling pathway showing alleviation of neuronal apoptosis by NaB via DJ-1/Akt-related anti-oxidative stress pathway.
Paper: Natrium Benzoate Alleviates Neuronal Apoptosis via the DJ-1-Related Anti-oxidative Stress Pathway Involving Akt Phosphorylation in a Rat Model of Traumatic Spinal Cord Injury. Liansheng Gao, et al. Front Mol Neurosci. 2019;12:42. PMC6395451, F12
Pathway figure: Schematic map of the potential signaling pathway showing alleviation of neuronal apoptosis by NaB via DJ-1/Akt-related anti-oxidative stress pathway
